A biochemical reaction

Equation:
(19E)-Geissoschizine + [Reduced NADPH---hemoprotein reductase] + Oxygen <=> Rhazimal + [Oxidized NADPH---hemoprotein reductase] + 2 H2O

Compounds:
  H2O (C00001, H2O)
  Oxygen (C00007, O2)
  (19E)-Geissoschizine (C02151, C21H24N2O3)
  [Reduced NADPH---hemoprotein reductase] (C03024)
  [Oxidized NADPH---hemoprotein reductase] (C03161)
  Rhazimal (C22893, C21H22N2O3)

This reaction is geissoschizine,[reduced NADPH---hemoprotein reductase]:oxygen oxidoreductase (rhazimal forming).
KEGG reaction R13378

Enzymes:
  rhazimal synthase (EC 1.14.14.187)

Orthologs:
  rhazimal synthase (RHS, K27859)
